Cellulose degradation in Cellulomonas fimi

Class: Glycan metabolism

Member: Endoglucanase D, gene cenD, UniProt P50400, EC 3.2.1.4
  Endohydrolysis of (1->4)-beta-D-glucosidic linkages in cellulose, lichenin and cereal beta-D-glucans.
